# Nylidrin hydrochloride (JAN)
KEGG drug D01543
Also called: Buphenine hydrochloride; Arlidin (TN)

## Properties
  Formula: C19H25NO2. HCl
  Exact mass: 335.1652
  Mol weight: 335.87

## Efficacy
  Vasodilator

## Classification
  Anatomical Therapeutic Chemical (ATC) classification > C CARDIOVASCULAR SYSTEM > C04 PERIPHERAL VASODILATORS > C04A PERIPHERAL VASODILATORS > C04AA 2-amino-1-phenylethanol derivatives > C04AA02 Buphenine
  Anatomical Therapeutic Chemical (ATC) classification > G GENITO URINARY SYSTEM AND SEX HORMONES > G02 OTHER GYNECOLOGICALS > G02C OTHER GYNECOLOGICALS > G02CA Sympathomimetics, labour repressants > G02CA02 Buphenine

## Comment
  Nylidrin is called Buphenine in INN.
  ATC code: C04AA02 G02CA02
  Chemical structure group: DG00278

## Cross-references
  CAS: 849-55-8
  PubChem: 7848606
  ChEBI: 31925
  LigandBox: D01543
